IMP biosynthesis via de novo pathway in Staphylococcus aureus (strain JH9)

Class: Purine metabolism

Sub-pathway: 5-amino-1-(5-phospho-D-ribosyl)imidazole from N(2)-formyl-N(1)-(5-phospho-D-ribosyl)glycinamide
Step 1 of 2: Phosphoribosylformylglycinamidine synthase subunit PurL, gene purL (SaurJH9_1129), UniProt A5IRV6, EC 6.3.5.3
  N(2)-formyl-N(1)-(5-phospho-beta-D-ribosyl)glycinamide + L-glutamine + ATP + H2O = 2-formamido-N(1)-(5-O-phospho-beta-D-ribosyl)acetamidine + L-glutamate + ADP + phosphate + H(+) [RHEA:17129]
  Location: Cytoplasm
  Evidence for the pathway: by sequence model
Step 2 of 2: Phosphoribosylformylglycinamidine cyclo-ligase, gene purM (SaurJH9_1131), UniProt A5IRV8, EC 6.3.3.1
  2-formamido-N(1)-(5-O-phospho-beta-D-ribosyl)acetamidine + ATP = 5-amino-1-(5-phospho-beta-D-ribosyl)imidazole + ADP + phosphate + H(+) [RHEA:23032]
  Location: Cytoplasm
  Evidence for the pathway: by sequence model

Sub-pathway: 5-amino-1-(5-phospho-D-ribosyl)imidazole-4-carboxamide from 5-amino-1-(5-phospho-D-ribosyl)imidazole-4-carboxylate
Step 1 of 2: Phosphoribosylaminoimidazole-succinocarboxamide synthase, gene purC (SaurJH9_1126), UniProt A5IRV3, EC 6.3.2.6
  5-amino-1-(5-phospho-D-ribosyl)imidazole-4-carboxylate + L-aspartate + ATP = (2S)-2-[5-amino-1-(5-phospho-beta-D-ribosyl)imidazole-4-carboxamido]succinate + ADP + phosphate + 2 H(+) [RHEA:22628]
  Evidence for the pathway: by sequence model

Sub-pathway: 5-formamido-1-(5-phospho-D-ribosyl)imidazole-4-carboxamide from 5-amino-1-(5-phospho-D-ribosyl)imidazole-4-carboxamide (10-formyl THF route)
Step 1 of 1: Bifunctional purine biosynthesis protein PurH, gene purH (SaurJH9_1133), UniProt A5IRW0, EC 2.1.2.3, 3.5.4.10
  (6R)-10-formyltetrahydrofolate + 5-amino-1-(5-phospho-beta-D-ribosyl)imidazole-4-carboxamide = 5-formamido-1-(5-phospho-D-ribosyl)imidazole-4-carboxamide + (6S)-5,6,7,8-tetrahydrofolate [RHEA:22192]
  IMP + H2O = 5-formamido-1-(5-phospho-D-ribosyl)imidazole-4-carboxamide [RHEA:18445]
  Evidence for the pathway: by sequence model

Sub-pathway: IMP from 5-formamido-1-(5-phospho-D-ribosyl)imidazole-4-carboxamide
Step 1 of 1: Bifunctional purine biosynthesis protein PurH, gene purH (SaurJH9_1133), UniProt A5IRW0, EC 2.1.2.3, 3.5.4.10
  (6R)-10-formyltetrahydrofolate + 5-amino-1-(5-phospho-beta-D-ribosyl)imidazole-4-carboxamide = 5-formamido-1-(5-phospho-D-ribosyl)imidazole-4-carboxamide + (6S)-5,6,7,8-tetrahydrofolate [RHEA:22192]
  IMP + H2O = 5-formamido-1-(5-phospho-D-ribosyl)imidazole-4-carboxamide [RHEA:18445]
  Evidence for the pathway: by sequence model
